Possible Homo sapiens genes, matched automatically to the figure's text: TGFB1, TGFB2, TGFB3, IL10, SPACA9, SPG21, TLR1, TLR2, TLR3, TLR4, TLR5, TLR6, TLR7, TLR8, TLR9, TLR10, CXCL8, TNF, IL1A, IL1B, MUC2, NFKB1

Caption: The damage of weaning stress on the intestinal barrier of piglets. In intestinal homeostasis, Paneth and goblet cells secrete lysozyme, defensins and MUC respectively, which contribute to the maintenance of intestinal mucosal homeostasis and barrier function, and reduce the abundance of pathogens. Immune cells secrete IL-10 and TGF-β to promote the differentiation of TReg. At the same time, the abundant probiotic bacteria in the gut of normal piglets produce SCFA to provide energy to the host. Under weaning stress, immune cells produce excessive pro-inflammatory cytokines, including IL-1β, IL-8 and TNF-α, reduce the expression of tight junction (TJ) proteins and increase intestinal permeability. Moreover, the abundance of probiotics decreased and that of pathogenic bacteria increased when piglets were weaned. Toll-like receptors recognize pathogens and then initiate the NF-κB signaling pathway to initiate inflammatory response. MUC = mucins; TReg = T regulatory cells; SCFA = short-chain fatty acids; TGF-β = transforming growth factor-β; IL = interleukin; TNF-α = tumor necrosis factor-α; NF-κB = nuclear factor κB
Paper: Dietary nutrition, intestinal microbiota dysbiosis and post-weaning diarrhea in piglets. Xuebing Han, et al. Anim Nutr. 2024 Jun;17(NA). PMC11126776, F1
Pathway figure: Damage of weaning stress on the intestinal barrier of piglets
